APP processing and AB accumulation
Amyloid-β Oligomers: Possible Roles as Key Neurotoxins in Alzheimer’s Disease. Alex L. Lublin, et al. Mt Sinai J Med. ;77(1):43-49. PMC3306842, F1

APP processing and Aβ accumulation. Mature APP (center and inside the dashed box) is metabolized by 2 competing pathways: the α-secretase pathway, which generates sAPPα and C83 (also known as C-terminal fragment α; left), and the β-secretase pathway, which generates sAPPβ and C99 (right). Some β-secretase cleavage is displaced by 10–amino acid residues and generates sAPPβ′ and C89. All carboxy-terminal fragments (C83, C99, and C89) are substrates for γ-secretase, which generates AICD, and the secreted peptides p3 (not shown), Aβ (right), and Glu11 Aβ. Aβ aggregates into small multimers (dimers, trimers, etc.) known as oligomers. Oligomers appear to be the most potent neurotoxins, whereas the end-stage senile plaque is relatively inert. Abbreviations: Aβ, amyloid-β peptide; AICD, amyloid precursor protein intracellular domain; APP, amyloid precursor protein; sAPP, soluble amyloid precursor protein. Reprinted with permission from Journal of Clinical Investigation. Copyright 2005, American Society for Clinical Investigation.
